Tlr9: innate immunity interactions
Curated in InnateDB. Organism: Mus musculus.

Cd14 interacts with Tlr9 (physical association). tandem affinity purification, macrophage, ascites, PMID 21078886
Complex of 8 interactors (physical association; Tlr9 dna). anti bait coimmunoprecipitation, macrophage, ascites, PMID 21911421
Fos interacts with Tlr9 (physical association; Fos dna, Tlr9 dna). electrophoretic mobility supershift assay, macrophage, ascites, PMID 16301648
Hsp90b1 interacts with Tlr9 (physical association; Tlr9 dna). anti tag coimmunoprecipitation, precursor B cell, PMID 22223641
Irf1 interacts with Tlr9 (physical association; Irf1 dna, Tlr9 dna). unspecified method, PMID 16301648; electrophoretic mobility supershift assay, macrophage, ascites, PMID 16301648
Irf2 interacts with Tlr9 (transcriptional regulation; Tlr9 dna). electrophoretic mobility supershift assay, macrophage, ascites, PMID 16301648
Jun interacts with Tlr9 (transcriptional regulation; Tlr9 dna). electrophoretic mobility supershift assay, macrophage, ascites, PMID 16301648
Sfpi1 interacts with Tlr9 (physical association; Tlr9 dna). electrophoretic mobility supershift assay, macrophage, ascites, PMID 17360957; electrophoretic mobility shift assay, macrophage, bone marrow, PMID 17360957; chromatin immunoprecipitation assays, macrophage, ascites, PMID 17360957; unspecified method, PMID 17360957
Smpdl3b interacts with Tlr9 (physical association). coimmunoprecipitation, epithelial cell, embryonic kidney cell line, PMID 26095358
Stat1 interacts with Tlr9 (physical association; Tlr9 dna). electrophoretic mobility supershift assay, macrophage, ascites, PMID 16301648
Tlr9 interacts with Grn (physical association). anti tag coimmunoprecipitation, macrophage, ascites, PMID 21497117
Tlr9 interacts with Irf8 (physical association; Tlr9 dna). chromatin immunoprecipitation array, macrophage, ascites, PMID 21731497
Tlr9 interacts with Stat2 (physical association; Tlr9 dna). electrophoretic mobility supershift assay, macrophage, ascites, PMID 16301648
Tlr9 physically associates with Tlr9 (physical association). anti tag coimmunoprecipitation, pro-B cell, peripheral blood, PMID 19451267; anti tag coimmunoprecipitation, macrophage, ascites, PMID 25187653
Tlr9 physically associates with Tlr9 (physical association; Tlr9 dna, Tlr9 dna). anti tag coimmunoprecipitation, pro-B cell, peripheral blood, PMID 19451267; anti tag coimmunoprecipitation, macrophage, ascites, PMID 25187653
Tlr9 physically interacts with Hmgb1 (physical interaction). coimmunoprecipitation, splenocyte, PMID 17548579
Tlr9 physically interacts with Hras1 (physical interaction). coimmunoprecipitation, macrophage, ascites, PMID 12867418
Unc93b1 interacts with Tlr9 (physical association). anti tag coimmunoprecipitation, pro-B cell, peripheral blood, PMID 19451267; anti tag coimmunoprecipitation, macrophage, ascites, PMID 25187653
Unc93b1 interacts with Tlr9 (physical association; Tlr9 dna). anti tag coimmunoprecipitation, pro-B cell, peripheral blood, PMID 19451267; anti tag coimmunoprecipitation, macrophage, ascites, PMID 25187653
Unc93b1 physically interacts with Tlr9 (physical interaction). anti tag coimmunoprecipitation, macrophage, ascites, PMID 17452530